MED23 (mediator complex subunit 23)
Signalling relations curated in SPIKE. Organism: Homo sapiens.

- Interacts with: CDK19 (Y2H) [PMID 17145710]; ESR2 [PMID 11867769]; PUM2 (Y2H) [PMID 12421765, 17145710]; MED29 (Y2H) [PMID 17145710]; MED14 (Y2H) [PMID 17145710]; MED9 (Y2H) [PMID 17145710]; HNF4A [PMID 12089346]; MED10 (Y2H) [PMID 17145710]; FOXJ3 (Y2H) [PMID 17145710]; MED13 (Y2H) [PMID 12421765, 17145710]; WDTC1 (Y2H) [PMID 12421765, 17145710]; BCL6 (Y2H) [PMID 17145710]; MED26 (Y2H) [PMID 17145710]; MED19 (Y2H) [PMID 17145710]